# hsa-miR-3918

Organism: Homo sapiens
Source: miRTarBase
Content: experimentally tested microRNA to target interactions; genes are those of the organism named

Weak evidence from HITS-CLIP, PMID 19536157 (13):
SSTR3 SAMD4A CDH5 LDLRAD4 BTBD9 C6orf89 VPS18 ITPA ENPP5 INF2 PRX NSG1 MRGPRF

Weak evidence from HITS-CLIP, PMID 23313552 (4):
- FLOT2 (flotillin 2)
- KLHL15 (kelch like family member 15)
- ZNF594 (zinc finger protein 594)
- CREB3L2 (cAMP responsive element binding protein 3 like 2)

Weak evidence from HITS-CLIP, PMID 23824327 (12):
CYCS, LMX1B, KPNA5, SGPL1, CDH7, DSTYK, KLHL25, ABLIM1, TMEM134, OLFML2A, VDAC2, SACK1F

Weak evidence from PAR-CLIP, PMID 20371350 (4):
BTN2A2, EFEMP2, RAB15, RNF44

Weak evidence from PAR-CLIP, PMID 21572407 (3):
- AURKA (aurora kinase A)
- BAZ2A (bromodomain adjacent to zinc finger domain 2A)
- HOXA3 (homeobox A3)

Weak evidence from PAR-CLIP, PMID 22012620 (3):
- MYO3A (myosin IIIA)
- FGD6 (FYVE, RhoGEF and PH domain containing 6)
- ARHGAP1 (Rho GTPase activating protein 1)

Weak evidence from PAR-CLIP, PMID 22100165 (1):
- LAPTM5 (lysosomal protein transmembrane 5)

Weak evidence from PAR-CLIP, PMID 22291592 (2):
- KMT2A (lysine methyltransferase 2A)
- MAP1LC3B (microtubule associated protein 1 light chain 3 beta)

Weak evidence from PAR-CLIP, PMID 23446348 (2):
- CSDC2 (cold shock domain containing C2)
- SURF4 (surfeit 4)

Weak evidence from PAR-CLIP, PMID 23592263 (12):
ABT1 AGO2 ATG7 C1orf226 CERS1 CTDSPL2 DCAF7 GRINA LPAR2 LSP1 NCS1 SAMD4B

Weak evidence from PAR-CLIP, PMID 26701625 (14):
- CTDSP1 (CTD small phosphatase 1)
- LIMK1 (LIM domain kinase 1)
- MLLT1 (MLLT1 super elongation complex subunit)
- DMTN (dematin actin binding protein)
- NFIC (nuclear factor I C)
- TTYH3 (tweety family member 3)
- CASKIN2 (CASK interacting protein 2)
- SEC16A (SEC16 homolog A, endoplasmic reticulum export factor)
- TRPV2 (transient receptor potential cation channel subfamily V member 2)
- FSTL1 (follistatin like 1)
- CHERP (calcium homeostasis endoplasmic reticulum protein)
- CHCHD10 (coiled-coil-helix-coiled-coil-helix domain containing 10)
- CAPN15 (calpain 15)
- FBXL18 (F-box and leucine rich repeat protein 18)

Weak evidence from PAR-CLIP, PMID 27292025 (5):
- COMT (catechol-O-methyltransferase)
- ERCC1 (ERCC excision repair 1, endonuclease non-catalytic subunit)
- GALNS (galactosamine (N-acetyl)-6-sulfatase)
- NFIX (nuclear factor I X)
- POU4F1 (POU class 4 homeobox 1)
